Transcription factor: JUN (Jun proto-oncogene, AP-1 transcription factor subunit) (part 2 of 2)
Species: Homo sapiens
Database: CollecTRI
Content: signed transcription factor to target gene interactions collected from curated and text-mined resources

Activated targets, continued:
- RB1: NTNU curated; PMID 8476221
- SPRR1A (small proline rich protein 1A): ExTRI, TFactS; PMID 15510217
- BECN1: ExTRI, TRRUST; PMID 19060920
- WNK4: NTNU curated; PMID 20943203
- IL2RA: ExTRI, GEREDB, TFactS; PMID 14660657, 7889400
- CDX2: ExTRI, NTNU curated; PMID 20351696, 24953186, 9926923
- BBC3: NTNU curated; PMID 19638343, 20430872
- CCL5: CytReg, ExTRI, GEREDB, TFactS, TRRUST; PMID 10075858, 10760799, 11413310, 19828633, 20862675, 26096887, 7513046
- ICAM1: ExTRI, GEREDB, NTNU curated; PMID 11356008, 12832416, 20459645, 9218873
- IL1A (interleukin 1 alpha): CytReg, DoRothEA-A, HTRI, NTNU curated, TRRUST; PMID 19299558, 8688489
- ATF3 (activating transcription factor 3): ExTRI, GEREDB, TRRUST; PMID 10979959, 14667575, 21304988, 22870894, 8576171
- CCNA2: ExTRI, NTNU curated; PMID 15574764, 15737994, 17182846, 20531301, 21029732, 21069729, 23385061, 9486962, 9511728
- GTF3A: TFactS
- ETS1: ExTRI, GEREDB, NTNU curated, TRRUST; PMID 1945412, 8247540
- HCST: ExTRI, NTNU curated; PMID 18097042
- HEY1: TFactS, TRRUST; PMID 12384550, 15314183
- POMC: ExTRI, TFactS; PMID 7894465
- EGR1: ExTRI, GEREDB; PMID 11956220, 23632636
- RASGRF1: ExTRI, NTNU curated; PMID 15798216
- USP28: GOA; PMID 24623306
- BRCA1: ExTRI, TRRUST; PMID 16229810, 17434164
- CYBA: GEREDB; PMID 18309110
- BMP4: ExTRI, GEREDB; PMID 11044605, 21898398
- FOSL1 (FOS like 1, AP-1 transcription factor subunit): DoRothEA-A, ExTRI, SIGNOR, TRRUST; PMID 13679379, 15806162, 17082637, 18435914
- TXNIP: ExTRI, NTNU curated; PMID 18848838

Repressed targets (49):
- PTEN (phosphatase and tensin homolog): ExTRI, NTNU curated; PMID 16676006
- CDH2 (cadherin 2): ExTRI, NTNU curated; PMID 19578744
- DCN (decorin): ExTRI, TRRUST; PMID 7499226, 8798756, 8940199
- SFTPB (surfactant protein B): ExTRI, GEREDB; PMID 10409233, 11368910, 21148742
- APOE (apolipoprotein E): ExTRI, GEREDB; PMID 17456467, 17553793
- SMN2 (survival of motor neuron 2, centromeric): TRRUST; PMID 15550677
- SERPINA3 (serpin family A member 3): GEREDB, SIGNOR; PMID 10828073, 11027208, 16303762, 16565071
- TLR9 (toll like receptor 9): ExTRI, NTNU curated; PMID 15294971
- MYOD1 (myogenic differentiation 1): ExTRI, GEREDB, NTNU curated; PMID 1310896, 1313772, 19723510, 2167198, 8120060, 8264634
- HES1 (hes family bHLH transcription factor 1): NTNU curated; PMID 11893774
- TERT (telomerase reverse transcriptase): ExTRI, TRRUST; PMID 16452190, 20842112
- AR (androgen receptor): ExTRI, GEREDB, TRRUST; PMID 11504717, 12917209, 15327830, 16732317, 20148354, 8798722, 9591784, 9867253
- CPS1 (carbamoyl-phosphate synthase 1): NTNU curated; PMID 10562461, 12602512
- TNFRSF11B (TNF receptor superfamily member 11b): GEREDB; PMID 19702951
- LBP (lipopolysaccharide binding protein): TRRUST; PMID 15114678
- DSPP (dentin sialophosphoprotein): GEREDB; PMID 16541662
- MYH6 (myosin heavy chain 6): ExTRI, NTNU curated; PMID 17720185
- CGA (glycoprotein hormones, alpha polypeptide): ExTRI, NTNU curated; PMID 11518798, 19131506
- RARA (retinoic acid receptor alpha): TRRUST; PMID 9377582
- INS (insulin): ExTRI, GEREDB; PMID 1310538, 14578290, 20424231, 22563476, 7862133, 8264634, 9062890, 9270011
- IGFBP1 (insulin like growth factor binding protein 1): ExTRI, GEREDB; PMID 10375014
- SPRR2A (small proline rich protein 2A): ExTRI, GEREDB; PMID 9129155
- CFLAR (CASP8 and FADD like apoptosis regulator): ExTRI, NTNU curated; PMID 17070520, 17332355
- IBSP (integrin binding sialoprotein): ExTRI, GEREDB, NTNU curated, TFactS, TRRUST; PMID 16087680, 23485603, 8837013, 9084640
- RARG (retinoic acid receptor gamma): TRRUST; PMID 9377582
- SLC29A1 (solute carrier family 29 member 1 (Augustine blood group)): ExTRI, NTNU curated; PMID 21145879
- DIO2 (iodothyronine deiodinase 2): TFactS
- CCN2 (cellular communication network factor 2): ExTRI, TRRUST; PMID 20697347, 20711235
- ABCB1 (ATP binding cassette subfamily B member 1): ExTRI, GEREDB, SIGNOR, TRRUST; PMID 10369069, 12907627, 14612525, 17283040, 17452336, 18213731, 23678002
- PPARGC1A (PPARG coactivator 1 alpha): ExTRI, NTNU curated; PMID 16729332, 20143420
- CDKN1B (cyclin dependent kinase inhibitor 1B): ExTRI, NTNU curated; PMID 10700231, 19959471, 20566634
- ELN (elastin): ExTRI, NTNU curated, TRRUST; PMID 10559225, 11557580, 11967999, 12135766, 1281483, 1637804
- NRL (neural retina leucine zipper): GEREDB; PMID 17189700
- TP53 (tumor protein p53): DoRothEA-A, ExTRI, HTRI, TRRUST; PMID 10072388, 10348347, 12963547, 17321721, 18604200, 20697347, 22353755, 22859294
- NPPB (natriuretic peptide B): GEREDB; PMID 11799083, 16251994
- CYP7A1 (cytochrome P450 family 7 subfamily A member 1): GEREDB; PMID 11278771, 16729332
- PRKN (parkin RBR E3 ubiquitin protein ligase): ExTRI, NTNU curated; PMID 20638938, 21113145
- ENPP1 (ectonucleotide pyrophosphatase/phosphodiesterase 1): NTNU curated; PMID 21168404
- MBP (myelin basic protein): ExTRI, NTNU curated; PMID 11226757, 20720108
- MAFA (MAF bZIP transcription factor A): GEREDB; PMID 20424231
- UCP1 (uncoupling protein 1): ExTRI, GEREDB; PMID 9658406
- PGR (progesterone receptor): DoRothEA-A, ExTRI, HTRI, NTNU curated, TRRUST; PMID 12446585, 14684847
- NR3C1 (nuclear receptor subfamily 3 group C member 1): ExTRI, NTNU curated, TFactS; PMID 11325517, 2169353, 9657066
- APOM (apolipoprotein M): ExTRI, NTNU curated, TRRUST; PMID 21454713
- KLK3 (kallikrein related peptidase 3): ExTRI, NTNU curated; PMID 9211894
- CYP19A1 (cytochrome P450 family 19 subfamily A member 1): ExTRI, GEREDB, SIGNOR, TRRUST; PMID 15688015, 16810058, 19022561, 21393445
- MUC2 (mucin 2, oligomeric mucus/gel-forming): ExTRI, GEREDB; PMID 16227528, 20198339
- CGB8 (chorionic gonadotropin subunit beta 8): ExTRI, GEREDB, TFactS; PMID 10940479, 7983049
- PCK1 (phosphoenolpyruvate carboxykinase 1): ExTRI, NTNU curated; PMID 1325459, 19651778

Targets with no sign in the literature, counted as activated by default (323):
- APC: ExTRI; PMID 12093805
- FTH1: ExTRI; PMID 11903046
- TNFRSF11A: ExTRI; PMID 10327051, 15238218
- SLC7A11: NTNU curated; PMID 11213471
- KRT15: ExTRI; PMID 16415016, 22761689
- TTR: ExTRI, NTNU curated; PMID 7862129
- YWHAH: ExTRI; PMID 18572021
- TIMP2: TRRUST; PMID 8810321
- PTGDS: ExTRI; PMID 19181746
- TP63: ExTRI; PMID 20607803
- UBE2B: ExTRI; PMID 10569923
- SLC19A1: TRRUST; PMID 11078737
- MAP2K6: NTNU curated; PMID 16176868
- DBH: ExTRI, GEREDB; PMID 9727025
- SST: ExTRI; PMID 1974651
- MRGPRF: ExTRI; PMID 12610155
- NFKBIA: ExTRI; PMID 8700518
- MAP3K4: ExTRI; PMID 19289495
- SPIB: ExTRI; PMID 19553523
- TPSB2: ExTRI; PMID 15464728
- MAOB: ExTRI; PMID 11956220
- MCAT: ExTRI; PMID 7937838, 9070380
- KIFBP: ExTRI; PMID 2513416
- THBS1: ExTRI, NTNU curated, TFactS; PMID 10340386, 15365249
- THPO (thrombopoietin): ExTRI; PMID 9760243
- GNRH1: ExTRI; PMID 24018543
- CXCL13: ExTRI; PMID 19671684
- RAC1: ExTRI; PMID 16440308
- NAT1: DoRothEA-A, HTRI; PMID 12946272
- CXCR4: NTNU curated; PMID 17130833
- IL12A: ExTRI, TRRUST; PMID 16600913, 22904313
- NUP214 (nucleoporin 214): ExTRI; PMID 12200429
- TOP3A: ExTRI; PMID 9610618
- ANKRD1: ExTRI; PMID 24515436
- ETS2: TRRUST; PMID 22354960
- CDH17: ExTRI; PMID 19578744
- OGA: ExTRI; PMID 20813260
- COL3A1 (collagen type III alpha 1 chain): ExTRI; PMID 1903195
- CXCL1: NTNU curated; PMID 11115149
- ADH7: ExTRI; PMID 9703017
- HMBS: NTNU curated; PMID 2771941
- IL6ST (interleukin 6 cytokine family signal transducer): ExTRI; PMID 18572021
- CRH: ExTRI; PMID 8375573, 8380380
- CDC42: ExTRI; PMID 11192249, 16440308
- ALAS2: ExTRI; PMID 12433930
- CCN3 (cellular communication network factor 3): ExTRI; PMID 21898398
- PDPK1: GEREDB; PMID 19910471
- PDYN (prodynorphin): ExTRI, GEREDB; PMID 8840008, 9037530, 9473689
- MELTF: TRRUST; PMID 8836133
- RHD: ExTRI; PMID 9121495, 9795199
- MCF2: ExTRI; PMID 10523665
- LARGE1: ExTRI; PMID 1320796, 22899583
- IL7: ExTRI; PMID 23157741
- RGS4: NTNU curated; PMID 21367864, 22545125
- PON2: ExTRI; PMID 15544923
- ERVK-11 (endogenous retrovirus group K member 11): ExTRI; PMID 9420220
- RAC2: NTNU curated; PMID 19376210
- PHEX: NTNU curated; PMID 20817730
- TFF3: NTNU curated; PMID 10095097
- GADD45B: ExTRI; PMID 12162804
- ENPP2: NTNU curated; PMID 22975311
- NF1 (neurofibromin 1): ExTRI; PMID 18342022
- CAST: GEREDB; PMID 1908791
- MPZ (myelin protein zero): ExTRI; PMID 7512351
- CYP2J2: DoRothEA-A, ExTRI, GEREDB, HTRI, TRRUST; PMID 12737630, 16008525, 20180943, 20194533
- BLOC1S3: ExTRI; PMID 15564457
- SLC10A1 (solute carrier family 10 member 1): ExTRI; PMID 12105223
- HPGDS: ExTRI; PMID 8206948, 8617242
- IL21R: NTNU curated; PMID 19617351
- PDCD4: ExTRI; PMID 22322403
- ACHE: ExTRI; PMID 22243239, 8382609
- CARM1: ExTRI; PMID 21191649
- ESR1: ExTRI; PMID 14684847, 15514030, 19351845, 21191649, 21860415
- NPY6RP: ExTRI; PMID 20862675
- HLA-A: GEREDB; PMID 8344255
- GSTK1: ExTRI; PMID 2112105
- NRF1: ExTRI; PMID 21233487
- SLC2A2: ExTRI, NTNU curated; PMID 12526103, 7487103
- CCR5: NTNU curated; PMID 15743889
- MT1A: ExTRI; PMID 2826241
- NELFE (negative elongation factor complex member E): ExTRI; PMID 9015187
- NDUFB6: ExTRI; PMID 19487245
- MRAP: ExTRI; PMID 7753624
- EBP: ExTRI; PMID 12215258, 17273900
- BTK: ExTRI; PMID 14764703, 16365438, 7915738, 8468470, 8683110
- TRAF2: ExTRI; PMID 21325409
- ITGB8: TRRUST; PMID 21878622
- CPB2: ExTRI; PMID 23572161
- HBG1: ExTRI; PMID 19861239
- LIF: ExTRI, NTNU curated; PMID 18548006
- HBZ: ExTRI; PMID 15592508, 24336657
- TEC: ExTRI; PMID 11097837
- HSPA5: ExTRI; PMID 11719466
- CD24 (CD24 molecule): ExTRI; PMID 23533633
- MBD3: ExTRI; PMID 21196933
- COP1: ExTRI; PMID 21403399
- AVP: ExTRI; PMID 16543367
- CYBB: ExTRI; PMID 23176293
- NANOG: ExTRI, NTNU curated; PMID 23661244
- TGFB3: ExTRI, NTNU curated; PMID 16891311
- NGF: ExTRI, TRRUST; PMID 11733514, 11905996, 2111020, 8717334
- CD320: NTNU curated; PMID 20627121
- SERPINB3: NTNU curated; PMID 2365694
- PLA2G4A: ExTRI; PMID 18025046
- CYP2B6: ExTRI; PMID 8885243
- CKM: ExTRI; PMID 1313772
- STMN2: ExTRI; PMID 20498046
- ASAH2: ExTRI; PMID 21530485
- S100A10 (S100 calcium binding protein A10): ExTRI; PMID 19447143
- GC: ExTRI; PMID 12941897
- DHX9: ExTRI; PMID 18180292, 22550165
- CHKA (choline kinase alpha): ExTRI; PMID 17728180
- BCL2: ExTRI, GEREDB, NTNU curated; PMID 14623928, 17262823, 19335069
- KLK2: ExTRI; PMID 9867253
- PON1: ExTRI, HTRI, NTNU curated; PMID 21044622
- RBFOX2: ExTRI; PMID 20573831
- TLR10: NTNU curated; PMID 21152300
- NFYA (nuclear transcription factor Y subunit alpha): ExTRI; PMID 18342022
- CSTA: DoRothEA-A, HTRI, TRRUST; PMID 9651321
- LPL: NTNU curated; PMID 11916942, 12882931
- CD9 (CD9 molecule): ExTRI; PMID 16000878
- KLF6: GEREDB; PMID 15378003
- TNFRSF9: NTNU curated; PMID 12706838
- WNT9A: ExTRI; PMID 23475960
- HLA-DRB1: ExTRI; PMID 22065586
- GCG: ExTRI; PMID 18446785
- HNRNPC: ExTRI; PMID 24348910
- GHRHR: ExTRI; PMID 10352021
- ATP6AP1: ExTRI; PMID 7753624
- LOXL4: NTNU curated; PMID 18586005
- PML: ExTRI; PMID 15626733
- FLT1: ExTRI; PMID 12921977
- PDK1: ExTRI, NTNU curated, TRRUST; PMID 19910471
- KIF18A: ExTRI, NTNU curated; PMID 19636373
- APP: DoRothEA-A, ExTRI, HTRI, TRRUST; PMID 11677255, 8015372, 8063812
- PDGFB: ExTRI; PMID 10506481, 9488709
- PRKCG: ExTRI; PMID 20444941, 7841543
- GH1 (growth hormone 1): ExTRI, NTNU curated; PMID 18716208
- MMP20: ExTRI, TRRUST; PMID 17611094
- ILK (integrin linked kinase): ExTRI; PMID 21898398
- ACE: ExTRI; PMID 15448864, 15681805
- DMP1: ExTRI; PMID 12489182, 15601844
- CCL4 (C-C motif chemokine ligand 4): CytReg, ExTRI, TFactS; PMID 18789903, 19299558
- NPM1: ExTRI; PMID 12374805
- CASP1: ExTRI; PMID 7862133
- CDH1: NTNU curated; PMID 23929433
- EPHB2: ExTRI; PMID 11204428
- TKT: ExTRI; PMID 8489245
- FABP6: ExTRI; PMID 16255778
- NOXO1: NTNU curated; PMID 18929641
- NOS2: ExTRI, TRRUST; PMID 11254551, 12020969, 12788789, 14686613, 14962367, 16421203, 16771680, 17105733, 17940019, 18596035, 9776360
- PCK2: GEREDB, TRRUST; PMID 1325459
- ALOX12: ExTRI, TRRUST; PMID 10973489, 14518567, 16478997, 18590721, 20508969
- GNLY: NTNU curated; PMID 11722647
- AFF2: ExTRI; PMID 23562910
- IKBKB: ExTRI; PMID 23455325
- SPRR3: TRRUST; PMID 9889002
- FOSL2: GEREDB; PMID 7862446
- POLD2 (DNA polymerase delta 2, accessory subunit): TRRUST; PMID 10978529
- HP: ExTRI; PMID 12384935, 22243239
- GSC: ExTRI; PMID 10349616
- NTRK1: DoRothEA-A, HTRI; PMID 15870692
- POU1F1 (POU class 1 homeobox 1): NTNU curated; PMID 8943298
- PPARA: DoRothEA-A, HTRI, TRRUST; PMID 10542237, 18625220
- IL17A: CytReg, ExTRI; PMID 21600798, 22983707, 23125217
- NPY: DoRothEA-A, ExTRI, GEREDB, NTNU curated, TRRUST; PMID 12760745, 17081520, 8036020, 8123590
- CYP8B1: ExTRI; PMID 15550563
- MAPRE2: ExTRI; PMID 2548844
- FADD: ExTRI; PMID 18196534
- PTK2: ExTRI; PMID 15961069
- CD164: ExTRI; PMID 21999799
- POSTN: ExTRI; PMID 8191546
- PDHA1: TRRUST; PMID 8476854
- DCTN1: ExTRI; PMID 10085088
- PCSK1: ExTRI; PMID 11097837
- MGP: TRRUST; PMID 11425864
- RAF1: ExTRI; PMID 20444941
- IFNE: ExTRI, NTNU curated; PMID 24348910
- FGF7: GEREDB, TRRUST; PMID 15840658
- VEGFD: ExTRI, NTNU curated, TRRUST; PMID 19136250, 23157741
- PIK3R1: ExTRI; PMID 18495116
- RHOC: ExTRI; PMID 21732343
- TNFRSF10A: TRRUST; PMID 12082627
- HBB: ExTRI; PMID 1695257
- ABCC3: ExTRI; PMID 12526103, 23747343
- ID2: ExTRI; PMID 17630394
- PRKDC: NTNU curated; PMID 24136149
- HIPK3: ExTRI; PMID 17210646
- EZH2: TRRUST; PMID 23116973
- ABCC8: ExTRI; PMID 2164722
- CDK5R1: TRRUST; PMID 22550165
- HSP90AA1: ExTRI; PMID 16483936
- CDKN1A (cyclin dependent kinase inhibitor 1A): ExTRI, NTNU curated, TRRUST; PMID 10072388, 10506225, 10733944, 11136975, 12054510, 12717415, 18094076, 18210215, 19628677, 21278055
- MEN1: ExTRI; PMID 12226747
- EGF: ExTRI; PMID 10617690, 10973489, 12954631, 14518567, 15075211, 15238218, 15375216, 15772294, 16214953, 18625220, 19937979, 7629150 and 1 more
- JUND: ExTRI; PMID 2504580, 8922393
- ACOT11: ExTRI; PMID 20145251
- CSF1R: GEREDB; PMID 9988737
- BATF3: TRRUST; PMID 12087103
- AQP5: ExTRI; PMID 20522648
- MAP2K7: ExTRI; PMID 9733728
- TRH (thyrotropin releasing hormone): ExTRI; PMID 20136691
- FASN: NTNU curated; PMID 23135268
- SPHK1: ExTRI, GEREDB, NTNU curated; PMID 19074142, 24342046
- A2M: ExTRI; PMID 11319221
- COL1A2: ExTRI; PMID 12384935, 8621730
- CSF1: CytReg, ExTRI, TRRUST; PMID 1448070, 24994901, 7642615, 8981358
- CCND2: ExTRI; PMID 20498046
- REG1A: ExTRI; PMID 9624114
- HRK: ExTRI; PMID 17428807, 19304750
- HBA2: ExTRI; PMID 24336657
- PSMC6: ExTRI; PMID 24069158
- TNFAIP1: ExTRI; PMID 19593659
- MAP2K1: ExTRI; PMID 20353950, 9733728
- PI3: ExTRI; PMID 20411591
- CYP51A1: ExTRI; PMID 16123160
- TIMM17A: ExTRI; PMID 1741383
- GTF2B: ExTRI; PMID 12665576, 23176534
- MYL9: NTNU curated; PMID 20551518
- FOXO3: IntAct; PMID 24298014
- SPARC: ExTRI, GEREDB; PMID 11042689, 12370830, 7988564
- ZNF382: TFactS
- GCH1: ExTRI, GEREDB, SIGNOR; PMID 16149046
- SLC11A1: ExTRI; PMID 23187734
- KLF16: NTNU curated; PMID 18472212
- BPIFA1: ExTRI; PMID 21899893
- TP73: TRRUST; PMID 15302867
- STIM1: ExTRI; PMID 16679312, 22649503, 23404426
- AANAT: GEREDB; PMID 16687308
- hsa-miR-127-3p: ExTRI; PMID 23762330
- PLEKHO1: ExTRI; PMID 23583459
- MOS: ExTRI; PMID 1508191
- PSMA6: ExTRI; PMID 23922701
- MAPK14: ExTRI; PMID 16798740
- FAS: ExTRI, NTNU curated, TRRUST; PMID 10903433, 11733515, 12963547, 19670268
- FOXP3 (forkhead box P3): NTNU curated; PMID 24298014
- PRKCE: ExTRI; PMID 12794082, 17202284
- ADARB1: ExTRI; PMID 23139803
- BCR: ExTRI; PMID 15145216, 9746785
- MAP3K8: ExTRI; PMID 17553793
- IGFBP7: ExTRI; PMID 11316804
- GAB2: ExTRI; PMID 17239241
- DHDDS (dehydrodolichyl diphosphate synthase subunit): ExTRI; PMID 1417736
- RASSF10: NTNU curated; PMID 23552700
- CA2: TRRUST; PMID 11382925
- NFKB2: TRRUST; PMID 7541912
- CXCL12: CytReg, ExTRI; PMID 17550983, 21312239, 21465475
- NOX1: NTNU curated; PMID 18638447
- TP53BP1: ExTRI; PMID 8910340, 9448005
- SLC1A3: NTNU curated; PMID 17151912, 18371048
- IL13: CytReg, Pavlidis2021; PMID 15494506, 21989417
- PRKCA: ExTRI; PMID 12794082
- CSN1S1: ExTRI; PMID 15905454
- C1QTNF3: ExTRI, NTNU curated; PMID 22644487
- MGAT5: ExTRI, NTNU curated; PMID 10438459
- PIN1 (peptidylprolyl cis/trans isomerase, NIMA-interacting 1): ExTRI; PMID 20376080
- HINT1: ExTRI; PMID 17510397
- ATF2: ExTRI; PMID 9819389
- ABL1: ExTRI; PMID 15145216, 9746785
- KRT18: ExTRI; PMID 1696235, 18941637, 7526151
- H1-2: ExTRI; PMID 21503884
- MITF: ExTRI; PMID 11741327
- MICU1: ExTRI; PMID 10618645
- MAPK12: ExTRI; PMID 24585635
- CYP11B1: ExTRI; PMID 9746364
- SNAP25 (synaptosome associated protein 25): NTNU curated; PMID 18194215
- PRKG1: ExTRI; PMID 12392602
- SLC26A3: ExTRI, NTNU curated; PMID 1700011, 22159277
- KDM2B: ExTRI; PMID 17704768
- RHO: ExTRI; PMID 4937660
- CIITA: ExTRI; PMID 11981818
- HAVCR2: ExTRI; PMID 21621846
- PRDM1: ExTRI, NTNU curated; PMID 12165517, 19237549, 22438909
- FABP2: ExTRI; PMID 20145251
- ADCYAP1: ExTRI; PMID 24018543
- EFHD2: ExTRI; PMID 15051482
- DYNC1H1 (dynein cytoplasmic 1 heavy chain 1): ExTRI; PMID 18309110
- TGFBI: ExTRI; PMID 1417736
- TAT: ExTRI; PMID 9030359
- NACA: ExTRI; PMID 15831452
- AKR1B15: ExTRI; PMID 10775801
- AKT1 (AKT serine/threonine kinase 1): ExTRI; PMID 11192249, 12832543
- SOD1 (superoxide dismutase 1): NTNU curated; PMID 18586551
- CABIN1: ExTRI; PMID 23939952
- OLR1: NTNU curated; PMID 19330905, 22597534
- COPS5: ExTRI; PMID 10766246
- SLC4A4: ExTRI, NTNU curated; PMID 22243239
- CFH (complement factor H): ExTRI; PMID 21920606
- PTH: ExTRI; PMID 9192514
- RUNX2: TRRUST; PMID 11604227
- MAOA: ExTRI; PMID 15279563
- CRYAA: ExTRI; PMID 10391946
- FOXC1: IntAct; PMID 25303530
- TXN: TRRUST; PMID 12414792
- BDNF: ExTRI; PMID 16337876
- MYL2: GEREDB; PMID 11269656
- hsa-miR-155-5p: ExTRI; PMID 22508041, 23637592
- DDX21: TRRUST; PMID 22550165
- GREB1: IntAct; PMID 25303530
- DDX53: ExTRI; PMID 20220142
- CASP8: ExTRI, NTNU curated; PMID 17922191, 18196534
- CTSK (cathepsin K): ExTRI, NTNU curated; PMID 14993931
- FBXW7: ExTRI; PMID 20638938, 21460851
- TIMP3: ExTRI, NTNU curated; PMID 18289921, 23078099, 9182717
- LTA: ExTRI; PMID 9541574
- PTOV1: ExTRI; PMID 23455324
- TSPO: ExTRI; PMID 18975922
- GSTP1: ExTRI, NTNU curated, TRRUST; PMID 2112105, 8206948, 8702826
- ABCC1: ExTRI; PMID 15880572
- DIDO1: ExTRI; PMID 11689449
- PEA15: ExTRI; PMID 23105093
- GADD45A: ExTRI; PMID 21734453
- COL24A1: ExTRI; PMID 16373341
- TREX1: NTNU curated; PMID 20511593
- CHD4: ExTRI; PMID 22302795
- PDGFRB: ExTRI; PMID 23064464
- ARG1 (arginase 1): ExTRI; PMID 24440670
- BIRC3 (baculoviral IAP repeat containing 3): NTNU curated; PMID 10751398
- TLR1: ExTRI, NTNU curated; PMID 17664270
- CRYGD: ExTRI; PMID 11842109
- WNT16: ExTRI; PMID 23475960
- ACTB (actin beta): ExTRI; PMID 10840940, 11082319
- GPRC5A: NTNU curated; PMID 14706456
